Reaction: (E)-4-coumaroyl-CoA (MNXM1363816) + H2O (WATER) = 3S-(4-hydroxyphenyl)-3-hydroxy-propanoyl-CoA (MNXM6782)
Mass and charge balanced.

The same reaction in each source database:
- MetaCyc: (E)-4-coumaroyl-CoA + H2O => 3S-(4-hydroxyphenyl)-3-hydroxy-propanoyl-CoA
- Rhea: (E)-4-coumaroyl-CoA + H2O = 3-hydroxy-3-(4-hydroxyphenyl)propanoyl-CoA
- ModelSEED: 3-(4-hydroxyphenyl)-3-hydroxy-propanoyl-CoA = H2O + 4-Coumaroyl-CoA

Names: RXN-11244.c; RXN-11244.r; enoyl-CoA hydratase
EC numbers: 4.2.1.17 (enoyl-CoA hydratase)
Source identifiers: MetaCyc RXN-11244, Rhea 40991, ModelSEED rxn21571, ModelSEED rxn37707
MetaNetX MNXR116798
